Organism: Homo sapiens

Receptors in cell-cell communication lists:
1. INHBA (Inhibin beta A chain): listed by HPMR (via LIANA); most lists have ligand and receptor the other way round

Ligand: ACVR2A
Protein name: Activin receptor type-2A